Phospholipase C Signaling Pathway
Source: PathBank, through Pathway Commons. Organism: Homo sapiens.
Genes (6): AKT1, PIK3CG, PIK3R6, PLCB1, PLCG1, VAV1
Small molecules (2): 1-phosphatidyl-1D-myo-inositol 4,5-bisphosphate; 1D-myo-inositol 1,4,5-trisphosphate
Pathway Commons derived these pairs by rule from the database's reactions. Any PMIDs belong to those reactions, and may not test the pair.

Binary relations derived from the pathway's reactions:
- 1-phosphatidyl-1D-myo-inositol 4,5-bisphosphate is consumed under control of PIK3CG [PMID 2174051, 7624799, 7713498, 8246984, 9113989, 12507995 and 2 more]; PIK3R6 [PMID 7624799, 16476736]; PLCB1 [PMID 11672421, 11752597, 15219998, 15343367, 17376402]; PLCG1 [PMID 1644792, 2167438, 7486687, 7607669, 7612006, 7633416 and 27 more].
- 1-phosphatidyl-1D-myo-inositol 4,5-bisphosphate is used to produce 1D-myo-inositol 1,4,5-trisphosphate [PMID 7486687, 10579907, 11399424, 11672421, 11752597, 13678960 and 5 more].
- Each of PIK3CG, PIK3R6 controls production of 1D-myo-inositol 1,4,5-trisphosphate.
- PLCB1 controls production of 1D-myo-inositol 1,4,5-trisphosphate [PMID 1319997, 1328213, 1708307, 2558572, 3144974, 7683662 and 35 more].
- PLCG1 controls production of 1D-myo-inositol 1,4,5-trisphosphate [PMID 1319997, 1708307, 2558572, 3144974, 7486687, 8050374 and 34 more].
- Found in complexes with one another: AKT1, VAV1.
- Found in complexes with one another: PIK3CG, PIK3R6 [PMID 10358071, 14681455, 20379207, 24587488].